alpha-nootkatol + reduced [NADPH--hemoprotein reductase] + O2 = (+)-nootkatone + oxidized [NADPH--hemoprotein reductase] + 2 H2O + H(+)
Rhea reaction RHEA:57668

Left side:
- alpha-nootkatol [α-nootkatol]: CHEBI:142043; formula C15H24O, charge 0; SMILES C=C(C)[C@@H]1CCC2=C[C@H](O)C[C@@H](C)[C@]2(C)C1
- reduced [NADPH--hemoprotein reductase]: GENERIC:11964; reactive part FMNH2 (CHEBI:57618)
- O2 [dioxygen]: CHEBI:15379; formula O2, charge 0; SMILES O=O
Right side:
- (+)-nootkatone: CHEBI:81377; formula C15H22O, charge 0; SMILES C=C(C)[C@@H]1CCC2=CC(=O)C[C@@H](C)[C@]2(C)C1
- oxidized [NADPH--hemoprotein reductase]: GENERIC:11965; reactive part FMN (CHEBI:58210)
- H(+) [hydron]: CHEBI:15378; formula H, charge 1; SMILES [H+]
- 2 x H2O [water]: CHEBI:15377; formula H2O, charge 0; SMILES O
Reaction SMILES (left to right): C=C(C)[C@@H]1CCC2=C[C@H](O)C[C@@H](C)[C@]2(C)C1.CC1=C(C)C=C2C(=C1)NC1=C(NC(=O)NC1=O)N2C[C@H](O)[C@H](O)[C@H](O)COP(=O)([O-])[O-].O=O>>C=C(C)[C@@H]1CCC2=CC(=O)C[C@@H](C)[C@]2(C)C1.CC1=C(C)C=C2C(=C1)/N=C1/C(=O)[N-]C(=O)N=C1N2C[C@H](O)[C@H](O)[C@H](O)COP(=O)([O-])[O-].[H]O[H].[H]O[H].[H+]
Status: approved, chemically balanced.
Cross-references: MetaCyc RXN-19788
Comment: RHEA:57668 part-of RHEA:57660

Literature: PMID:17715131
